Regulation of bile acid synthesis by an ileal bile acid sensing system
Deletion of the ileal basolateral bile acid transporter identifies the cellular sentinels that regulate the bile acid pool. Roger A. Davis, et al. Proc Natl Acad Sci U S A. 2008 Apr 1;105(13):4965-4966. PMC2278196, F1

Regulation of bile acid synthesis by an ileal bile acid sensing system. Bile acids are synthesized from cholesterol in the liver. The rate-limiting enzyme in the pathway is cholesterol-7α-hydroxylase (Cyp7a1). Bile acids are secreted across the apical (canalicular) membrane into the bile canaliculus via the Bsep transporter). Bile is then released into the duodenum and flows through the intestinal lumen, where it emulsifies lipids. Lipids are primarily absorbed by enterocytes in the jejunum. The bile acids are transported through the apical Asbt transporter across into ileal enterocytes. Bile acids activate the farnesoid X receptor/retinoid X receptor (FXR/RXR), leading the induction of Fgf15 and Ostαβ. The bile acids are then released into the portal circulation via basolateral Ostα/β and reabsorbed by the hepatic basolateral transporter, Ntcp. FGF15 binds to the FGF4 receptor, leading to the repression of Cyp7a1 expression and reduced bile acid synthesis.

Text mining of the figure suggests these Homo sapiens genes: SLC10A2, ABCB11, SLC10A1, NR1H4, SLC51A, SLC51B
